Organism: Homo sapiens

Complexes listed under this subunit:
Platelet-derived growth factor AB complex: [this subunit], PDGFA [ComplexPortal; PMID 14755292, 15207811]
Platelet-derived growth factor BB complex: [this subunit] x3 [ComplexPortal, PDB; PMID 14755292, 15207811; PDB:1pdg, PDB:6t9e, PDB:4qci]

Subunit: PDGFB